Organism: Homo sapiens
Category: Drug Action

Compounds and other labels in the diagram:
Piroxicam

Pathway: Piroxicam Drug Metabolism Action Pathway (PW144671)